MNXR148195: exo-alpha-sialidase

Reaction: N-acetylneuraminate (MNXM1106046) + Lactosylceramide (MNXM1108012) = GM3 (MNXM1371879) + H2O (WATER)
Not balanced or not checked.
Compounds:
- N-acetylneuraminate (MNXM1106046; chebi:35418), C11H18NO9, charge -1, SMILES CC(=O)N[C@H]1[C@H]([C@H](O)[C@H](O)CO)OC(O)(C(=O)[O-])C[C@@H]1O
- Lactosylceramide (MNXM1108012; keggC:C01290), C31H56NO13*, charge 0, SMILES [*]C(=O)N[C@@H](CO[C@@H]1O[C@H](CO)[C@@H](O[C@@H]2O[C@H](CO)[C@H](O)[C@H](O)[C@H]2O)[C@H](O)[C@H]1O)[C@H](O)/C=C/CCCCCCCCCCCCC
- GM3 (MNXM1371879; keggC:C04730), C42H73N2O21*, charge 0, SMILES [*]C(=O)N[C@@H](CO[C@@H]1O[C@H](CO)[C@@H](O[C@@H]2O[C@H](CO)[C@H](O)[C@H](O[C@]3(C(=O)O)C[C@H](O)[C@@H](NC(C)=O)[C@H]([C@H](O)[C@H](O)CO)O3)[C@H]2O)[C@H](O)[C@H]1O)[C@H](O)/C=C/CCCCCCCCCCCCC
- H2O (WATER; mnx:WATER), H2O, charge 0, SMILES [H]O[H]
EC numbers: 3.2.1.18 (exo-alpha-sialidase)

The same reaction in each source database:
- KEGG R03491: Lactosylceramide + N-Acetylneuraminate <=> GM3 + H2O
